Kinetic measurements of one enzymatic reaction
Homo sapiens: prolyl oligopeptidase (EC 3.4.21.26), FAP (Q12884). Source: Fibroblast activation protein, a dual specificity serine protease expressed in reactive human tumor stromal fibroblasts (PMID 10593948).
  forward direction; rate law Michaelis-Menten; recombinant; pH 7.8, 37 °C; Km(Gly-Pro-7-Amino-4-trifluoromethylcoumarin) 0.00115 ± 0.00032 M

Reaction: H2O + Gly-Pro-7-Amino-4-trifluoromethylcoumarin <-> Gly-Pro + 7-Amino-4-trifluoromethylcoumarin (SABIO-RK)